source.multivalued (SBML model, repository sybila/biodivine-boolean-models) (part 1 of 2)


Species
- IL1_In: levels 0-1; fixed; hgnc 5992. Interleukin 1 beta [1]. External source of IL-1.
- IL12_In: levels 0-1; fixed; hgnc 5970. Interleukin 12B (p40) [1]. External source of IL-12.
- IL23_In: levels 0-1; fixed; hgnc 15488. Interleukin 23 subunit alpha [1]. External source of IL-23.
- TGFB_In: levels 0-1; fixed; UniProt P01137 TGFB1. Transforming growth factor beta-1, TGFB [1]. External source of TGFB.
- IL6_Aut: levels 0-1; hgnc 6018. Interleukin 6 [1]. Internal source of IL-6 produced by the cell. Experimental validation data. A novel role for the phosphatidylinositol 3-kinase/AKT pathway in mediating induction of interleukin-6 (IL-6) in response to IL-1 is reported in [2]. Pharmacological inhibition of phosphatidylinositol 3-kinase (PI3K) inhibited IL-6 mRNA and protein production.
- STAT1: levels 0-1; hgnc 11362; UniProt P42224 STAT1. STAT1, signal transducer and activator of transcription 1, Transcription factor [1] [2]. STAT1 is activated by IL12, STAT1 is tyrosine phosphorylated in response to IL12 in PHA-activated human T cells, Figure 1, (Functional data in human cells) [3]. In STAT3-depleted cells, interleukin IL-6 acquired the capacity to induce apoptosis, correlating with prolonged STAT1 activation and the induction of major histocompatibility complex (MHC) class I expression [4].
- Tbet: levels 0-1; hgnc 11599; UniProt Q9UL17 TBX21. Tbet, T-box 21, TBX21 gene [1]. Tbet is the master Transcription Factor of Th1 lineage [2]. Auto-activated: Fig 5 (Binding and functional data in mice model) [3]. Activated by STAT1: Fig 2 (Functional data in mice model) [4]. NFAT, AP1 and NFKB in combination with STAT1 binds to the TBX21 promoter, Fig 2 [5]. Tbet is inhibited by Blimp1. Blimp1 binds directly at multiple sites in TBX21, Figure 1 (binding data in mice model) [6]. Tbet is inhibited by RUNX1. Overexpression of Runx1 was sufficient to reverse the inhibitory effects of Tbet on IL17A production by Th17 cells, Figure 6 (Functional da
- IFNg: levels 0-1; hgnc 5438; UniProt P01579 IFNG. Interferon gamma [1]. Interferon gamma secreted by the cell [2]. Tbet and Runx3 cooperate to activate IFNg: Figure 2 and 3, (Binding and functional data in mice model) [3]. Activated by STAT4: Figure 3A (functional data in mice model); Fig 4B and S4 (Binding data) [5]. Activated by NFAT: Figure 1 (Functional data in mice model) [6]. AP1 and STAT4 form a complex that exhibits a stronger force of INFgamma promoter that free alone, Figure 4 and 5 (binding data in mice cell line) [7]. STAT1 binds to IFNg gene and induces its transcription, Figure 2 [8]. Eomes directly up-regulates IFNg expression,
- IL12RB1: levels 0-1; hgnc 5971; UniProt P42701 IL12RB1. Interleukin 12 receptor subunit beta 1[1]. IL2RB1 is a subchain of the IL-12 and IL-23 receptors [2]. We consider the constituvely expression of IL12RB1.
- IL12RB2: levels 0-1; hgnc 5972; UniProt Q99665 IL12RB2. Interleukin 12 receptor subunit beta 2 [1]. IL12RB2 is a subchain of the IL-12 receptor [2]. We consider the constituvely expression of IL12RB2.
- IL12R: levels 0-1. Activated by its subchain(s) IL12RB1, IL12RB2 and by its associated cytokine(s) (external IL12).
- STAT4: levels 0-1; hgnc 11365; UniProt Q14765 STAT4. STAT4, Transcription factor. Tyrosine residues on the cytoplasmic segment of the IL-12RB2 chain are involved in STAT4 tyrosine phosphorylation, Figure 3 (Functional data in mice model and human cells) [4].
- IL1RAP: levels 0-1; hgnc 5995; UniProt Q9NPH3 IL1RAP. Interleukin 1 receptor accessory protein [1]. IL1RAP is a subchain of IL-1, IL-33 and IL-36 receptors [2]. We consider the constituvely expression of IL1RAP.
- IL1R1: levels 0-1; hgnc 5993; UniProt P14778 IL1R1. Interleukin 1 receptor type 1[1]. IL1R1 is a subchain of IL-1 receptor [2]. STAT5A activates IL1R1, is a prediction of Yosef' model, Supplementary material No. 5 (No experimental validation) [3]. Yosef´model is based on diverse databases including mice, rat and human information like TRED, MSigDB 3.0.
- STAT3: levels 0-1; hgnc 11364; UniProt P40763 STAT3. STAT3, signal transducer and activator of transcription 3, transcription factor [1] [2]. Activated by IL23R: Figure 6A (functional data in Kit225 cells) [3]. Activated by IL1R: Figure 4 (functional data in mice model) [4]. IRAK1, a downstream component of IL1R signaling path is mainly involved in STAT3 activation, Figure 3, [5]. Activated by AP1 and NFKB. PKCO mediated activation of AP-1 and NF-kB for stimulation of the Stat3 promoter, Figure 5 (Functional data in mice model) [6]. It is activated by IL6-gp130 signaling, Figure 1 [7].
- IL21: levels 0-1; hgnc 6005; UniProt Q9HBE4 IL21. IL21, Interleukin [1]. IL21 secreted by the cell [2]. NFAT together with STAT3 and c-MAF activates the transcription of IL21, Figure 4 [3].
- IL17A: levels 0-1; hgnc 5981; UniProt Q16552 IL17A. Interleukin IL17A [1]. IL17A secreted by the cell [2]. Is activated by STAT3, Figure 1 (Functional data in mice models) [3]. It is activated by AHR, Figure2 (Functional data in mice model) [4] . RORGt in combination with AP1 and IRF4 binds to the IL17 promoter region to induce transcription; Figure 4 [5]. Blimp1 colocalize with RORGt and STAT3 at IL17A/F loci to enhance their expression. With T cells from the dLNs of mice was demostrated that Blimp1-deficient IL17 producers were not able to co-express GM-CSF and IFN, Figure 2E (Functional data in mice model) [6]. IL17A expression is not afecte
- IL17F: levels 0-1; hgnc 16404; UniProt Q96PD4 IL17F. IL17F, Interleukin [1]. IL17F secreted by the cell [2]. Is activated by STAT3, Figure 1 (Functional data in mice models) [3]. STAT4 is required for IL-17 production in response to IL-23 plus IL-18, Figure 5 (Functional data in mice model) [3] . It is activated by AHR, Figure2 (Functional data in mice model) [4] and Figure [8]. RORGt in combination with AP1, NFAT, IRF4 binds to the IL17 promoter region to induce transcription, Figure 4 [5]. Blimp1 colocalize with RORGt and STAT3 at IL17A/F loci to enhance their expression. With T cells from the dLNs of mice was demostrated that Blimp1-deficient
- RORGt: levels 0-1; hgnc 10260; UniProt P51449 RORC. RORGt, RAR related orphan receptor C, Transcription factor [1] [2]. Runx1 induces Rorc expression, Figure 6 (Expression and functional data in mice model) [3]. RORGt is inhibited by Tbet. Tbet interacts with the transcription factor Runx1 and this interaction blocked Runx-1mediated transactivation of Rorc (Functional data in mice model) [3]. To simplify it has been decided to draw a direct interaction between Tbet and RORgt. Activated by STAT3: Figure 4C (functional data in mice model) [4]. The development of inflammatory Th17 cells require IRF4. IRF4 mediates STAT3 and RORGt expression, Figur
- TCR: levels 0-2. T-cell Receptor. TCR is a molecule found on the surface of T cells, it is responsible to recognizing fragments of antigen as peptides bound to MHC II molecules [1]. The TCR chains all contain immunoreceptor tyrosine-based activation motifs (ITAMs) which are phosphorylated by the Src kinase leukocyte-specific tyrosine kinase (Lck), it is essential to start the intracellular signaling [1]. A high signal strength of TCR is achieved with a high level of MHCII. TCR signaling components have been validated in Human CD4+ T cells.
- IL1R: levels 0-1. Activated by its subchain(s) IL1R1, IL1RAP and by its associated cytokine(s) (external IL1).
- CD28: levels 0-1; hgnc 1653; UniProt P10747 CD28. CD28, Cluster of Differentiation 28 [1]. CD28 is one of the proteins expressed on T cells that provide co-stimulatory signals required for T cell activation and survival. CD80, expressed on antigen-presenting cells interacts with CD28 to initiate the immune signal [2]. Ligand binding of CD28 induces the phosphorylation of tyrosine-containing sequences in its cytoplasmic tail by Scr-family kinases like Lck and subsequently induces its activation [3]. Validation in Human CD4+ T cell.
- Lck: levels 0-1; hgnc 6524; UniProt P06239 LCK. Lck, lymphocyte-specific protein tyrosine kinase [1], [2]. It has been proposed that ligand engagement by the TCR activates the Scr kinase Lck, which in turns phosphorylates the TCR [3]. A significant proportion of Lck in the cell constitutively associates with the coreceptor CD4. Because CD4 also interacts with MHC molecules, CD4 recruits Lck to regions that contain TCR complex, allowing the Lck activation [4]. Validation in Human CD4+ T cell.
- CD4: levels 0-1; fixed; hgnc 1678; UniProt P01730 CD4. CD4 molecule, Cluster of Differentiation 4 [1]. Glycoprotein found on the surface of immune cells such T helper cells. CD4 is a coreceptor of the TCR and assits the latter in communicating with antigen-presenting cells [2].
- Zap70: levels 0-1; hgnc 12858; UniProt P43403 ZAP70. ZAP70, Zeta-chain-associated protein kinase 70 [1]. Phosphorylated ITAMS (of TCR) recruit the Syk family kinase Zap70 via Src-homology-2 SH2-domain interactions [2] [3]. Lck activates and phosphorylates Zap70, after which it can transautophosphorylate and activate other vicinal Zap70 molecules [4]. Validation in Human CD4+ T cell.
- Lat: levels 0-1; hgnc 18874; UniProt O43561 LAT. Lat, Linker of Activated T cells [1] Lat is activated by Zap70 [2] [3].
- VAV: levels 0-1; UniProt P15498 VAV1. VAV, Guanine Nucleotide Exhange Factor [1], VAV is activated by ZAP70, the VAV site (Y315) in ZAP70 is critical for antigen receptor-mediated signal transduction [2]. CD28 signaling is dependent on VAV/Slp6 complex formation and induces membrane localization of these complexes. CD28 can cooperate with VAV/SLP-76 adaptors to upregulate interleukin 2/4 transcription independently of TCR ligation [3]. LAT induces the recruitment of VAV to LAT complex [4].
- PI3K: levels 0-2. PI3K, Phosphoinositide 3 kinase class IA Class IA PI3Ks are activated by T cell receptor and TCR signaling downstream components, such as by Ras [1]. CD28 provides T-cell costimulation and enhances PI3K activity at the immune synapse [2]. We suppose that PI3K has a high level when TCR achieve high strength (level 2 also). Validation in Human CD4+ T cell. A novel role for the phosphatidylinositol 3-kinase/AKT pathway in mediating induction of interleukin-6 (IL-6) in response to IL-1 is reported in [3]. Pharmacological inhibition of phosphatidylinositol 3-kinase (PI3K) inhibited IL-6 mRNA and pr
- SOS: levels 0-1; UniProt Q07889 SOS1. SOS, Son of Sevenless [1] It is recruited by LAT through GRB2-related adapter protein, in other words, the activation of SOS requires of LAT [2]. CD28 binds the SOS exchange factor and activates it [3].
- PLCG: levels 0-1; hgnc 9065. PLCG, Phospholipase C, gamma 1[1], The LAT-Slp76 complex acts as a platform for the recruitment of signaling effectors, one of the most important is PLCG, which interacts directly with both LAT and Slp6 [2].
- Rac: levels 0-1. RAC, Rho family of GTPases small signaling G proteins, It is induced by VAV [1].
- PIP2: levels 0-1; fixed. PIP2, phosphatydylinositol-4-5-bisphosphate. PIP2 is a negatively charged lipid that, it has a well-established role in the generation of second messengers in T cells signaling pathways [1]
- PTEN: levels 0-1; hgnc 9588. PTEN, Phosphatase and tensin homolog [1], Indirectly, we suggest that FOXP3 induces the expression and activation of PTEN. During Treg induction, PTEN function is maintained through the stabilization of PTEN mRNA transcription and sustained protein levels [2].
- PIP3: levels 0-1. PIP3, phosphatidylinositol-3,4,5-triphosphate. PI3K phosphorylates PIP2 to form PIP3 on the inner membrane of the cell, thus initiating the downstream signaling components, in other words, to activate PIP3, the presence of PI3K (PI3K in a high level or PI3K in a low level but without the presence of PTEN) and PIP2 is necessary [1]. PTEN inhibits PI3K pathway, PTEN dephosphorylates PIP3 [1].
- IP3: levels 0-1. IP3, Inositol triphosphate , Diffusible second messenger, PLCG transduces TCR signals by hydrolyzing PIP2 to yield DAG and IP3. In other words, to obtain active IP3 is necessary the presence of PLCG and PIP2 [1].
- DAG: levels 0-1. DAG, Diacylglycerol, membrane-associated lipid, PLCG transduces TCR signals by hydrolyzing PIP2 to yield DAG and IP3. In other words, the presence of PLCG and PIP2 is necessary to obtain active DAG [1].
- PKCO: levels 0-1. PKC0, Protein Kinase C theta PKC0 is important for T cell activation, proliferation and cytokine production, this isotype is essential in inducing signaling pathways [1]. It is activated by PIP3 through PDK1 [2]. PKC0 is activated by DAG. Upon the initial receptor stimulation, PKC0 is recruited to plasma membrane via membrane-resident DAG binding to its C1 domain [3].
- RAS: levels 0-1. RAS, Small GTPase RAS, DAG activates RAS through RasGRP (RAS guanyl nucleotide-releasing protein) [1]. RAS can also be activated by SOS, which is recruited to LAT via the adaptor molecule Grb2 [1].
- ERK1_2: levels 0-1; UniProt P28482 MAPK1. ERK1_2, Extracellular signal-regulated kinases, related with Mitogen-activated protein kinase 1 [1]. RAS is a crucial activator of MAPK signaling pathway. RAS starts activating C-Raf, followed by MEK and subsequently ERK [2] [3]. The ERK pathway is stimulated by the association of active Ras [3]. Expression of the Itk variant in primary murine T cells induced higher ERK activation and increased calcium flux following TCR stimulation compared with that of wild-type Itk, Figure 5 [4].
- c_Fos: levels 0-1; hgnc 3796; UniProt P01100 FOS. c-Fos protein, Fos proto-oncogene, AP-1 transcription factor subunit [1] [2]. It is activated by ERK cascade [3].
- AP1: levels 0-1. AP1, Activator protein 1, Transcription Factor, MAPK signaling cascades stimulate AP1 activity via the upregulation of Fos and Jun transcription and also by direct phosphorylation of the Fos and Jun proteins [1].
- MEKK1: levels 0-1; UniProt Q13233 MAP3K1. MEKK1, Mitogen-activated protein kinase kinase kinase 1, gene MAP3K1 [1]. MEKK1 initiates the JNK and p38 signaling pathway [1]. A subgroup of MAPKKKs including the MEKK family proteins activate the MAPKKs proteins that phosphorylate JNK and p38 downstream. Downstream molecules that are activated by JNK include c-Jun [2]. MEKK1 is activated in response to growth factor stimulation of cells and by expression of activated Ras [3]. MEKK1 is activated by RAC. The JNK and p38 pathways respond to activated Rac in addition to Ras [4].
- TAK1: levels 0-1; hgnc 6859; UniProt O43318 MAP3K7. TAK1, Transforming growth factor beta-activated kinase 1 or mitogen-activated protein kinase kinase kinase 7 MAP3K7 [1] [2]. TAK1 is activated by upstream molecules comprising PKC0 [3]. TAK1 is activated by TRAF6, Figure 4 [4]. TAK1 is involved in the IL1 signaling pathway by activating two kinase cascades; one is a MAPK cascade leading to JNK and c-Jun activation and the other is a kinase cascade composed of NFKB-inducing kinase and IkB kinases (IKK in the model), ultimately leading to NFKB activation [5].
- c_Jun: levels 0-1; hgnc 6204; UniProt P05412 JUN. c-Jun protein, Jun proto-oncogene, AP-1 transcription factor subunit [1] [2] c-Jun is activated by JNK cascade through MEKK1 or TAK1 upstream signaling [3], Figure 2 [4].
- NFAT1: levels 0-1; hgnc 7776; UniProt Q13469 NFATC2. NFAT1, Nuclear factor of activated T cells 2 Also named NFATp or NFATc2 [1] [2]. The production of IP3 stimulates the opening of Ca2+-permeable ion channels in the endoplasmic reticulum. This drives in NFAT induction or activation [3].
- NFKB: levels 0-1; UniProt Q00653 NFKB2. NFKB, Nuclear factor NF-kappa-B p100 subunit [1] Under resting conditions, NFKB is sequestred in the cytoplasm by inhibitor of KB (IkB), phosphorylation of IkB by IKK (IkB kinases complex) leads to the degradation of IkB, allowing to NFKB to translocate to the nucleus [2].
- IKK: levels 0-1. IKK, IkB kinases enzyme complex. PKCO induces the activation of several adaptor proteins including IKK [1]. IKK may itself be regulated by additional enzymes like TAK1 Ser/Thr kinase [1].
- c_Maf: levels 0-1; UniProt O75444 MAF. c-Maf, Transcription factor Maf [1]. STAT3 binds the c-Maf promoter in CD4T cell to activate c-Maf expression, Figure 8 (Binding data in mice model) [2].
- Myd88: levels 0-1; hgnc 7562; UniProt Q99836 MYD88. Myd88, Myeloid differentiation primary response 88 [1] [2]. Myd88 is recruited to the IL1 receptor complex following IL1 stimulation and acts like an adaptor to bind IRAK, therefore IL1R is a an activator of Myd88, Figure 3 [3].
- IRAK1_4: levels 0-1; hgnc 6112; UniProt P51617 IRAK1; hgnc 17967. IRAK1-4, Interleukin1 receptor-associated kinase 1 [1] [2] and 4 [3] [4]. Myd88 is recruited to the IL1 receptor complex following IL1 stimulation and acts like an adaptor to bind IRAK, therefore Myd88 is an activator of IRAK1-4, Figure 5 [5].
- TRAF6: levels 0-1; hgnc 12036; UniProt Q9Y4K3 TRAF6. TRAF6, TNF receptor associated factor 6 [1] [2]. Autophosphorylated IRAK1-4 interacts with TRAF6, leading to the activation of TRAF6, Figure 3 (Functional data in human cells) [3].
- Blimp1: levels 0-2; hgnc 9346; UniProt O75626 PRDM1. Blimp1, PR domain zinc finger protein 1, Prdm1 gene, [1] [2]. Blimp1 expression in Th17 cells is STAT3 Dependent, Figure 1 (mice model) [3]. Blimp1 is induced by IL12 in a STAT4-dependent manner, Figure 4 (mice model) [4]. Blimp1 Is upregulated by STAT5 (mice model) [5]. Naive CD4+ T cells stimulated under anti-Th1 conditions express higher levels of Blimp1 steady-state mRNA [6]. For this reason, we consider that a high level of Blimp1 is achieved when STAT3 and STA5B are present and not STAT4 (a pro-Th1 TFs).
- RunX3: levels 0-1; hgnc 10473; UniProt Q13761 RUNX3. RunX3, Runt related transcription factor 3 [1] [2]. Runx3 expression during Th1 differentiation requires Tbet, Figure 1 (Functional data in mice) [3].
- Eomes: levels 0-1; hgnc 3372; UniProt O95936 EOMES. Eomes, Eomesdermin [1] [2]. It was suggested that RunX3 induces IFNg production partly through its upregulation of Eomes expression, Figure 4 (Functional data in mice) [3].
- IRF4: levels 0-1; hgnc 6119; UniProt Q15306 IRF4. IRF4, Interferon Regulatory factor 4 [1] [2]. NF-KB subunits p52 and RelB are transcriptional activators of IRFA, Figure 3. The oncogenic transcription factor IRF4 is regulated by a novel CD30/NFKB positive feedback loop in peripheral T-cell lymphoma (Functional data in clinical samples) [3] . TCR pathway is the major pathway to induce IRF4 in T cells, we suggest that AP1 is an important activator of IRF4 [4].
- AHR: levels 0-1; hgnc 348; UniProt P35869 AHR. AHR, Aryl hydrocarbon receptor, transcription factor [1] [2]. STAT3 regulates basal and cytokine-inducible AHR expression in HepG2 cells, Figure 3 (Binding data) [3].
- MHCII: levels 0-2; fixed. Major Histocompatibility Complex class II, MHCII molecules bind peptide fragments derived from pathogens and display them on the cell surface for recognition by the appropriate T cells through TCR. Subsequently, immune response initiates [1]. The two levels of MHCII refer to strength of interaction with peptide/MHC ligand and how it transmits the information. A high or low strength can be achieved by changing the amount or quality of peptide/MHC ligand [2]. We consider a high strength stimulation of MHCII (=2) to induce the activation of the virtual cell.
- CD80: levels 0-1; fixed; hgnc 1700; UniProt P33681 CD80. CD80, Cluster of Differentiation 80 [1]. Protein found on dendritic cells, activated B cells and monocytes and provides a costimulatory signal necessary for T cell activation and survival [2].
- NFAT2: levels 0-1; hgnc 7775; UniProt O95644 NFATC1. NFAT2, Nuclear factor of activated T cells 1 Also named NFATc or NFATc1 [1] [2]. NFAT activity is regulated by the concentration of intracellular Ca2+. Increases in intracellular Ca2+ lead to the dephosphorylation and nuclear import of NFAT, it means, its activation [3]. The production of IP3 stimulates the opening of Ca2+-permeable ion channels in the endoplasmic reticulum. This drives in NFAT induction or activation [3].
- NFAT4: levels 0-1; hgnc 7777; UniProt Q12968 NFATC3. NFAT4, Nuclear factor of activated T cells 3 Also named NFATx or NFATc3 [1] [2] The production of IP3 stimulates the opening of Ca2+-permeable ion channels in the endoplasmic reticulum. This drives in NFAT induction or activation [3].
- NFAT2A: levels 0-2. NFAT2A, Nuclear factor of activated T cells 1 isoform alpha. Also named NFATc1 alpha, Although the main mode of NFAT regulation is through calcium and calcineurin, NFAT2 is apparently unique in that it is also regulated at the transcriptional level through an autoregulatory loop. The mechanism is isoform specific-only one of the two NFAT2 N-terminal splice variants, NFAT2A, is under the control of an NFAT-dependent inducible promoter. Only when sufficiently high levels of NFAT2 expression are attained would the self-sustaining positive autoregulatory loop function to maintain high levels of NF